Umbelliferone (cpd06210) in ModelSEED biochemistry

formula C9H6O3, charge 0, mass 162.0; SMILES O=c1ccc2ccc(O)cc2o1; InChIKey ORHBXUUXSCNDEV-UHFFFAOYSA-N

Synonyms: 7-Hydroxycoumarin; 7-hydroxy-1-benzopyran-2-one; 7-hydroxy-2H-1-benzopyran-2-one; 7-hydroxy-2H-chromen-2-one; 7-hydroxycoumarin; 7-oxycoumarin; beta-umbelliferone; hydrangin

KEGG C09315; MetaCyc CPD-8186; ChEBI 27510

Formed in:
- 2,4-dihydroxycinnamoyl-CoA => CoA + Umbelliferone (rxn23278)
- 2,4-dihydroxycinnamate <=> H2O + Umbelliferone (rxn28462)
- Osthenol => Umbelliferone (rxn28491)
Consumed in:
- DMAPP + Umbelliferone => PPi + Demethylsuberosin (rxn24875, EC 2.5.1.-)
- Umbelliferone => Esculetin (rxn28463)
- Umbelliferone <=> Herniarin + Demethylated-methyl-acceptors (rxn28465)
- H2O + Umbelliferone => 2 H+ + Esculetin (rxn32897)
- H2O + Umbelliferone => H+ + 2',4'-Dihydroxycinnamic acid (rxn33594)
- Geranyldiphosphate + Umbelliferone => PPi + 8-geranylumbelliferone (rxn42309, EC 2.5.1.138)
- DMAPP + Umbelliferone => PPi + Osthenol (rxn42850, EC 2.5.1.139)
- Umbelliferone => (Z)-2,4-dihydroxycinnamate (rxn46275)